Organism: Mus musculus

Receptors in cell-cell communication lists:
Esr1 (Estrogen receptor): listed by MEBOCOST; metabolite nuclear receptor; PMID 9228655

Ligand: Estrone